MNXR158683: HMR 3397

Reaction: 7 NADH + 7 acetyl-CoA + 6 FADH2 + propanoyl-CoA + 19 H(+) = (9Z)-heptadecenoyl-CoA + 6 FAD + 7 CoA + 7 NAD(+) + 7 H2O
Mass and charge balanced.
Compounds:
- NADH (MNXM10; chebi:57945), C21H27N7O14P2, charge -2, SMILES NC(=O)C1=CN([C@@H]2O[C@H](COP(=O)([O-])OP(=O)([O-])OC[C@H]3O[C@@H](N4C=NC5=C4N=CN=C5N)[C@H](O)[C@@H]3O)[C@@H](O)[C@H]2O)C=CC1
- acetyl-CoA (MNXM1104266; chebi:57288), C23H34N7O17P3S, charge -4, SMILES CC(=O)SCCNC(=O)CCNC(=O)[C@H](O)C(C)(C)COP(=O)([O-])OP(=O)([O-])OC[C@H]1O[C@@H](N2C=NC3=C2N=CN=C3N)[C@H](O)[C@@H]1OP(=O)([O-])[O-]
- FADH2 (MNXM1105762; chebi:58307), C27H33N9O15P2, charge -2, SMILES CC1=CC2=C(C=C1C)N(C[C@H](O)[C@H](O)[C@H](O)COP(=O)([O-])OP(=O)([O-])OC[C@H]1O[C@@H](N3C=NC4=C3N=CN=C4N)[C@H](O)[C@@H]1O)C1=C(N2)C(=O)NC(=O)N1
- propanoyl-CoA (MNXM1364266; chebi:57392), C24H36N7O17P3S, charge -4, SMILES CCC(=O)SCCNC(=O)CCNC(=O)[C@H](O)C(C)(C)COP(=O)([O-])OP(=O)([O-])OC[C@H]1O[C@@H](N2C=NC3=C2N=CN=C3N)[C@H](O)[C@@H]1OP(=O)([O-])[O-]
- H(+) (MNXM1; mnx:PROTON), H, charge 1, SMILES [H+]
- (9Z)-heptadecenoyl-CoA (MNXM1101929; chebi:74308), C38H62N7O17P3S, charge -4, SMILES CCCCCCC/C=C\CCCCCCCC(=O)SCCNC(=O)CCNC(=O)[C@H](O)C(C)(C)COP(=O)([O-])OP(=O)([O-])OC[C@H]1O[C@@H](N2C=NC3=C2N=CN=C3N)[C@H](O)[C@@H]1OP(=O)([O-])[O-]
- FAD (MNXM1364149; chebi:57692), C27H33N9O15P2, charge 0, SMILES CC1=CC2=C(C=C1C)N(C[C@H](O)[C@H](O)[C@H](O)COP(=O)(O)OP(=O)(O)OC[C@H]1O[C@@H](N3C=NC4=C3N=CN=C4N)[C@H](O)[C@@H]1O)C1=NC(=O)NC(=O)C1=N2
- CoA (MNXM727276; chebi:57287), C21H32N7O16P3S, charge -4, SMILES CC(C)(COP(=O)([O-])OP(=O)([O-])OC[C@H]1O[C@@H](N2C=NC3=C2N=CN=C3N)[C@H](O)[C@@H]1OP(=O)([O-])[O-])[C@@H](O)C(=O)NCCC(=O)NCCS
- NAD(+) (MNXM8; chebi:57540), C21H26N7O14P2, charge -1, SMILES NC(=O)C1=CC=C[N+]([C@@H]2O[C@H](COP(=O)([O-])OP(=O)([O-])OC[C@H]3O[C@@H](N4C=NC5=C4N=CN=C5N)[C@H](O)[C@@H]3O)[C@@H](O)[C@H]2O)=C1
- H2O (WATER; mnx:WATER), H2O, charge 0, SMILES [H]O[H]

The same reaction in each source database:
- BiGG HMR_3397 (HMR 3397): 7 Acetyl-CoA + 6 Flavin adenine dinucleotide reduced + 7 H+ + 7 Nicotinamide adenine dinucleotide - reduced + Propanoyl-CoA = 7 Coenzyme A + 6 Flavin adenine dinucleotide oxidized + 7 H2O H2O + 7 Nicotinamide adenine dinucleotide + 9Z-Heptadecenoyl Coenzyme A
- VMH HMR_3397: 7 Water + 7 Nicotinamide adenine dinucleotide + 7 Coenzyme A + 6 Flavin adenine dinucleotide oxidized + 9Z-Heptadecenoyl Coenzyme A => 7 h + 7 Nicotinamide adenine dinucleotide - reduced + 7 Acetyl-CoA + Propanoyl-CoA + 6 Flavin adenine dinucleotide reduced
